ZBTB17 (zinc finger and BTB domain containing 17)
Signalling relations curated in SPIKE. Organism: Homo sapiens.

Member of: MYC-Miz1 (complex)
Upstream: BCL6 inhibits (-) ZBTB17 by physical interaction [Phan 2007, PMID 17828269]
Downstream: ZBTB17 activates (+) CDKN1A by transcription regulation [Phan 2007, PMID 17828269]
Interacts with: HCFC1 (Y2H) [PMID 17145710]; EP300 (Y2H) [PMID 17145710]; MYC (Y2H) [PMID 11283613, 17145710, 20697356]